(Gal)1 (GalNAc)1 (LFuc)1 (Asn)1
KEGG glycan G10638

Properties
- Mass: 511.5 (Asn)
- Composition: (Gal)1 (GalNAc)1 (LFuc)1 (Asn)1

Cross-references
- CCSD
- GlyTouCan: G00066MO
- JCGGDB: JCGG-STR022204
